MNXR137513: Fatty-Acid-Ligase-AMP--mycolic-acid

Reaction: keto-meroacid-2-ACP (MNXM12029) + AMP (MNXM728294) = keto-meroacid-2-AMP (MNXM12030) + ACP (MNXM740696)
Not balanced or not checked.
Compounds:
- keto-meroacid-2-ACP (MNXM12029; seedM:cpd16955)
- AMP (MNXM728294; chebi:456215), C10H12N5O7P, charge -2, SMILES NC1=NC=NC2=C1N=CN2[C@@H]1O[C@H](COP(=O)([O-])[O-])[C@@H](O)[C@H]1O
- keto-meroacid-2-AMP (MNXM12030; seedM:cpd16956)
- ACP (MNXM740696; seedM:cpd11493)

The same reaction in each source database:
- ModelSEED rxn13470 (Fatty-Acid-Ligase-AMP--mycolic-acid; FAMPL8): AMP + 2 H+ + keto-meroacid-2-ACP = ACP + keto-meroacid-2-AMP
